# Phosphopentomutase (deoB, b4383, UniProt P0A6K6); also called Phosphodeoxyribomutase

Organism: Escherichia coli K-12 MG1655
EC: 5.4.2.7
Location: Cytoplasm
General function: Involved in catalytic activity
Specific function: Phosphotransfer between the C1 and C5 carbon atoms of pentose

## Reactions
Deoxyribose 1-phosphate <=> Deoxyribose 5-phosphate (R02749; PMID 21988831)
Ribose-1-phosphate => D-Ribose-5-phosphate (PMID 22102590)
alpha-D-Ribose 1-phosphate + Ribose-1-phosphate <=> D-Ribose-5-phosphate
Deoxyribose 1-phosphate => Deoxyribose 5-phosphate

## Metabolites
D-Ribose-5-phosphate; Deoxyribose 1-phosphate; Deoxyribose 5-phosphate; Ribose 1,5-bisphosphate; Ribose-1-phosphate

## Gene Ontology
Component: cell part; cytoplasm; intracellular part
Function: binding; catalytic activity; cation binding; intramolecular transferase activity; intramolecular transferase activity, phosphotransferases; ion binding; isomerase activity; magnesium ion binding; metal ion binding; phosphopentomutase activity
Process: biosynthetic process; cellular biosynthetic process; cellular metabolic compound salvage; cellular nitrogen compound metabolic process; metabolic process; nitrogen compound metabolic process; nucleobase, nucleoside and nucleotide metabolic process; nucleobase, nucleoside, nucleotide and nucleic acid metabolic process; nucleoside phosphate metabolic process; nucleotide metabolic process

## References
PMID 9278503, PMID 7610040, PMID 16738553, PMID 6087276, PMID 18723842